Organism: Serratia proteamaculans (strain 568)

Member: 7-cyano-7-deazaguanine synthase, gene queC (Spro_1102), UniProt A8GAR6, EC 6.3.4.20
  7-carboxy-7-carbaguanine + NH4(+) + 2 ATP => 7-cyano-7-carbaguanine + 2 AMP + 2 diphosphate + 2 H(+) [RHEA:27982]
  7-carboxy-7-carbaguanine + ATP + H(+) => 7-carboxyadenylyl-7-carbaguanine + diphosphate [RHEA:85175]
  7-carboxyadenylyl-7-carbaguanine + NH4(+) => 7-amido-7-carbaguanine + AMP + 2 H(+) [RHEA:85179]
  7-amido-7-carbaguanine + ATP => 7-iminomethyladenylyl-7-carbaguanine + diphosphate [RHEA:85183]
  7-iminomethyladenylyl-7-carbaguanine => 7-cyano-7-carbaguanine + AMP + H(+) [RHEA:85187]
  Cofactors: Zn(2+)
  Evidence for the pathway: by sequence model

Pathway: 7-cyano-7-deazaguanine biosynthesis (purine metabolism) in Serratia proteamaculans (strain 568).
